Pathway: IMP biosynthesis via de novo pathway
Organism: Mannheimia succiniciproducens (strain KCTC 0769BP / MBEL55E)

Class: Purine metabolism

Sub-pathway: 5-amino-1-(5-phospho-D-ribosyl)imidazole-4-carboxamide from 5-amino-1-(5-phospho-D-ribosyl)imidazole-4-carboxylate
Step 1 of 2: Phosphoribosylaminoimidazole-succinocarboxamide synthase, gene purC (MS1481), UniProt Q65SH2, EC 6.3.2.6
  5-amino-1-(5-phospho-D-ribosyl)imidazole-4-carboxylate + L-aspartate + ATP = (2S)-2-[5-amino-1-(5-phospho-beta-D-ribosyl)imidazole-4-carboxamido]succinate + ADP + phosphate + 2 H(+) [RHEA:22628]
  Evidence for the pathway: by sequence model

Sub-pathway: N(2)-formyl-N(1)-(5-phospho-D-ribosyl)glycinamide from N(1)-(5-phospho-D-ribosyl)glycinamide (formate route)
Step 1 of 1: Formate-dependent phosphoribosylglycinamide formyltransferase, gene purT (MS0420), UniProt Q65VI3, EC 6.3.1.21
  N(1)-(5-phospho-beta-D-ribosyl)glycinamide + formate + ATP => N(2)-formyl-N(1)-(5-phospho-beta-D-ribosyl)glycinamide + ADP + phosphate + H(+) [RHEA:24829]
  Function: Involved in the de novo purine biosynthesis. Catalyzes the transfer of formate to 5-phospho-ribosyl-glycinamide (GAR), producing 5-phospho-ribosyl-N-formylglycinamide (FGAR). Formate is provided by PurU via hydrolysis of 10-formyl-tetrahydrofolate.
  Evidence for the pathway: by sequence model

Sub-pathway: 5-amino-1-(5-phospho-D-ribosyl)imidazole from N(2)-formyl-N(1)-(5-phospho-D-ribosyl)glycinamide
Step 1 of 2: Phosphoribosylformylglycinamidine synthase, gene purL (MS1806), UniProt Q65RJ7, EC 6.3.5.3
  N(2)-formyl-N(1)-(5-phospho-beta-D-ribosyl)glycinamide + L-glutamine + ATP + H2O = 2-formamido-N(1)-(5-O-phospho-beta-D-ribosyl)acetamidine + L-glutamate + ADP + phosphate + H(+) [RHEA:17129]
  Location: Cytoplasm
  Function: Phosphoribosylformylglycinamidine synthase involved in the purines biosynthetic pathway. Catalyzes the ATP-dependent conversion of formylglycinamide ribonucleotide (FGAR) and glutamine to yield formylglycinamidine ribonucleotide (FGAM) and glutamate.
  Evidence for the pathway: by sequence model
Step 2 of 2: Phosphoribosylformylglycinamidine cyclo-ligase, gene purM (MS0626), UniProt Q65UX7, EC 6.3.3.1
  2-formamido-N(1)-(5-O-phospho-beta-D-ribosyl)acetamidine + ATP = 5-amino-1-(5-phospho-beta-D-ribosyl)imidazole + ADP + phosphate + H(+) [RHEA:23032]
  Location: Cytoplasm
  Evidence for the pathway: by sequence model
